Prss35 (MGI:MGI:2444800)
GO-CAM causal activity model. Organism: Mus musculus.

Other statements:
- Prss35 (located in mitochondrion) [PMID 18614015]